trimethylolpropane triacrylate
Homo sapiens, Comparative Toxicogenomics Database, MeSH C027993

Effects on cell and tissue processes:
- trimethylolpropane triacrylate results in increased negative regulation of cell population proliferation, in HEK293 Cells (PMID 29555536)
